Pathway figure: The ascorbate metabolic network in plants and animals
Paper: Mechanisms underlying the enhanced biomass and abiotic stress tolerance phenotype of an Arabidopsis MIOX over‐expresser. Nirman Nepal, et al. Plant Direct. 2019 Sep;3(9):e00165. PMC6718051, F1
Possible Homo sapiens genes, matched automatically to the figure's text: MIOX

Caption: The ascorbate metabolic network in plants and animals. The D‐mannose/L‐galactose route, the L‐gulose shunt, the D‐galacturonate route, and the myo‐inositol pathway. Enzymes: 1 phosphoglucose isomerase: 2 phosphomannose isomerase; 3 phosphomannose mutase; 4 GDP‐mannose pyrophosphorylase; 5 GDP‐mannose, 3′5′ epimerase; 6 GDP‐galactose phosphorylase; 7 L‐galactose‐1‐P‐phosphatase; 8 L‐galactose dehydrogenase; 9 L‐galactono‐1,4‐lactone dehydrogenase; 10 galacturonate reductase; 11 aldonolactonase; 12 myo‐inositol 1‐P phosphatase; 13 myo‐inositol oxygenase; 14 UDP‐glucose pyrophosphorylase; 15 UDP‐glucose dehydrogenase; 16 UDP‐glucuronate pyrophosphorylase; 17 glucuronate 1‐kinase; 18 glucuronate reductase; 19 glucuronolactonase; 20 L‐gulono‐1,4‐lactone oxidase; 21 monodehydroascorbate reductase; 22 dehydroascorbate reductase. Broken arrows indicate multiple reactions
